Enzyme: ATR
Species: Xenopus laevis
Database: iPTMnet
Note: the organism is that of the substrates

Substrates (phosphorylation sites) (1):
- chek1.S (checkpoint kinase 1 S homeolog): S344 (UniProt); S356 (UniProt); S365 (UniProt); T314 (UniProt); PMID 11069891
